MNXR133811: arginase

Reaction: urea (MNXM117) + 4-Aminobutane-1-thiol (MNXM166314) = S-(4-Aminobutyl)isothiourea (MNXM169033) + H2O (WATER)
Mass and charge balanced.
Compounds:
- urea (MNXM117; chebi:16199), CH4N2O, charge 0, SMILES [H]N([H])C(=O)N([H])[H]
- 4-Aminobutane-1-thiol (MNXM166314; sabiorkM:23373), C4H11NS, charge 0, SMILES NCCCCS
- S-(4-Aminobutyl)isothiourea (MNXM169033; sabiorkM:23397), C5H13N3S, charge 0, SMILES N=C(N)SCCCCN
- H2O (WATER; mnx:WATER), H2O, charge 0, SMILES [H]O[H]
EC numbers: 3.5.3.1 (arginase)

The same reaction in each source database:
- SABIO-RK 9574: H2O + S-(4-Aminobutyl)isothiourea = Urea + 4-Aminobutane-1-thiol
